apaziquone
Rattus norvegicus, Comparative Toxicogenomics Database, MeSH C060817

Interactions in context:
- NQO1 protein results in increased susceptibility to apaziquone (PMID 10910079)
